EC 3.1.30.2: Serratia marcescens nuclease (BRENDA) (part 2 of 3)
Reaction: endonucleolytic cleavage to 5'-phosphomononucleotide and 5'-phosphooligonucleotide end-products

Ki:
- inhibition kinetics of mononucleotides, hyperbolic inhibition of the enzyme, overview; Serratia marcescens [Romanova 2012]
- 0.06 mM for dAMP (pH 8.5, 37°C); Serratia marcescens [Romanova 2012]
- 0.0765 mM for AMP (pH 8.5, 37°C); Serratia marcescens [Romanova 2012]
- 0.0862 mM for CMP (pH 8.5, 37°C); Serratia marcescens [Romanova 2012]
- 0.229 mM for GMP (pH 8.5, 37°C); Serratia marcescens [Romanova 2012]
- 0.3107 mM for UMP (pH 8.5, 37°C); Serratia marcescens [Romanova 2012]

KM:
- 0.085-0.1 mM for different monomeric variants; Serratia marcescens [Franke 1998]
- Km is approximately related to the association constant of the enzyme and the substrate since cleavage of DNA is rate limiting; Serratia marcescens [Chen 2009]
- kinetics of the enzyme with differently structured DNA substrate and different metal ions, overview; Serratia marcescens [Filimonova 2014]
- 0.085 mM for DNA; Serratia marcescens [Franke 1998]
- 2898 mM for [Co(NH3)6]3+ (pH 8.5, 25ยบC); Serratia marcescens [Filimonova 2003]
- 744 mM for Mg2+ (pH 8.5, 25ยบC); Serratia marcescens [Filimonova 2003]
- for DNA (at the optimal Mg2+ amount, both the Km and the Kcat values are similar to both RNA and DNA substrates); Serratia marcescens [Romanova 2017]
- for RNA (at the optimal Mg2+ amount, both the Km and the Kcat values are similar to both RNA and DNA substrates); Serratia marcescens [Romanova 2017]

kcat:
- 0.44 s-1 for B-Z-hybrid form DNA (pH 8.0, 30°C, in presence of Mg2+); Serratia marcescens [Filimonova 2014]
- 1.2 s-1 for B-Z-hybrid form DNA (pH 8.0, 30°C, in presence of Co(NH3)6 3+); Serratia marcescens [Filimonova 2014]
- 737.6 s-1 for B-form DNA (pH 8.0, 30°C, in presence of Mg2+); Serratia marcescens [Filimonova 2014]

Specific activity:
- G133V mutant, dsDNA, not detectable (inactive protein); Paralithodes camtschaticus [Anisimova 2008]
- G139V mutant, dsDNA, not detectable (inactive protein); Paralithodes camtschaticus [Anisimova 2008]
- H168A mutant, dsDNA, not detectable (inactive protein); Paralithodes camtschaticus [Anisimova 2008]
- H171A mutant, dsDNA, not detectable (inactive protein); Paralithodes camtschaticus [Anisimova 2008]
- H237A mutant, dsDNA, not detectable; Paralithodes camtschaticus [Anisimova 2008]
- K235A mutant, dsDNA, 110 Kunitz units; Paralithodes camtschaticus [Anisimova 2008]
- K235R mutant, dsDNA, 5980 Kunitz units; Paralithodes camtschaticus [Anisimova 2008]
- Par_DSN-t1 lacks DNAse activity; Paralithodes camtschaticus [Anisimova 2008]
- Par_DSN-t2 lacks DNase activity; Paralithodes camtschaticus [Anisimova 2008]
- Par_DSN-t3 lacks DNAse activity; Paralithodes camtschaticus [Anisimova 2008]
- Par_DSN-t4 has low specific activity (6 Kunitz-units compared to 6070 Kunitz units for intact Par_DSN), dsDNA; Paralithodes camtschaticus [Anisimova 2008]
- R121/122A mutant, dsDNA, not detectable (inactive protein); Paralithodes camtschaticus [Anisimova 2008]
- R121A mutant, dsDNA, 5960 Kunitz units; Paralithodes camtschaticus [Anisimova 2008]
- R121K mutant, dsDNA, 5990 Kunitz units; Paralithodes camtschaticus [Anisimova 2008]
- R122A mutant, dsDNA, 6030 Kunitz units; Paralithodes camtschaticus [Anisimova 2008]
- R122K mutant, dsDNA, 6050 Kunitz units; Paralithodes camtschaticus [Anisimova 2008]
- R184A mutant, dsDNA, 1810 Kunitz units; Paralithodes camtschaticus [Anisimova 2008]
- R184K mutant, dsDNA, 6100 Kunitz units; Paralithodes camtschaticus [Anisimova 2008]
- cells transformed with plasmid pDS (carrying 2 copies of Serratia marcescens nuclease) are more effective in stopping cell division than those transformed with plasmid pSS (carrying 1 copy of Serratia marcescens nuclease), OD600 analysis, colony test on plates. Cells cotransformed grow more slowly before induction of Serratia marcescens nuclease, OD600 analysis, florescence, colony test on plates; Serratia marcescens [Li 2009]
- purified enzyme; Thinopyrum elongatum [Yupsanis 2004]
- wild-type, dsDNA, 6070 Kunitz units; Paralithodes camtschaticus [Anisimova 2008]
- 0.315 µmol/min/mg (purified enzyme); Mycolicibacterium smegmatis [Mandal 2006]

Function:
- specific site(s) for the nucleotide(s) binding in Sma nuc endonuclease; Serratia marcescens [Romanova 2012]
- treatment of enriched DNA with the mung bean nuclease, an endonuclease specific to single-stranded DNA or RNA, can dramatically reduce genomic DNA carry over of single-stranded template genomic DNA from microdroplet-PCR and increase on-target efficiency of the resultant library. Nuclease treatment of enrichment products shall be incorporated in the workflow of targeted sequencing using microdroplet-PCR for enrichment; Vigna radiata [Yu 2014]
- evolution (the enzyme belongs to the plant S1-like nucleases class of enzymes. Different members of this family are characterized by a surprisingly large variety of catalytic properties, nucleolytic activities of all Arabidopsis thaliana S1-like paralogues, overview. In addition to Zn2+-dependent enzymes, this family also comprises nucleases activated by Ca2+ and Mn2+, which implies that the apparently well-known S1 nuclease active site in plant nucleases is able to cooperate with different activatory ions. Particular members of this class differ in their optimum pH value and substrate specificity. Plant representatives of this family evolve toward an increase in catalytic diversity. Phylogenetic analysis, overview); Arabidopsis thaliana [Lesniewicz 2013]
- physiological function (any mononucleotide produced by Sma nuc during hydrolysis of DNA or RNA may regulate the enzyme activity affecting the RNase activity without pronounced influence on the activity towards DNA. The type of carbohydrate residue in mononucleotides does not affect the regulation. In contrast, the effects depend on the type of bases in nucleotides); Serratia marcescens [Romanova 2012]
- physiological function (enzyme is able to ablate cells in culture); Serratia marcescens [Caballero 2009]
- physiological function (involvement of isozyme ENDO1 in endosperm senescence. Plant S1-like nucleases are the main class of enzymes involved in nucleic acid degradation during plant programmed cell death); Arabidopsis thaliana [Lesniewicz 2013]
- physiological function (plant S1-like nucleases are the main class of enzymes involved in nucleic acid degradation during plant programmed cell death); Arabidopsis thaliana [Lesniewicz 2013]

Expression:
- both NucA with and without a nuclear localization signal prove to be effective in killing porcine fibroblasts compared to controls, gene expression analysis of surviving colonies indicates that survival is related to low or absent expression of the toxic genes; Serratia marcescens [Caballero 2009]

Localisation:
- cytoplasmic membrane; Zea mays [Sawicka 1987]
- extracellular; Nicotiana tabacum, Solanum lycopersicum, Petunia x hybrida, Triticum monococcum, Serratia marcescens [Oleson 1974, Grafi 1991, Bannikova 1991, Filimonova 1994]
- mitochondrion; Zea mays, Podospora anserina [Sawicka 1987, Laquel-Robert 2007]
- soluble (N-terminal His-tagged protein mainly found in the culture supernatant); Podospora anserina [Laquel-Robert 2007]

Source tissue:
- in late endosperm the decrease in isozyme ENDO2 is accompanied by a significant increase in isozyme ENDO1 nucleases; Arabidopsis thaliana [Lesniewicz 2013]
- bud; Serratia marcescens [Varlamov 1986]
- cell suspension culture; Nicotiana tabacum, Solanum lycopersicum, Petunia x hybrida, Triticum monococcum [Grafi 1991]
- culture medium; Nicotiana tabacum, Serratia marcescens, Solanum lycopersicum, Petunia x hybrida, Triticum monococcum [Oleson 1974, Varlamov 1986, Grafi 1991]
- endosperm; Arabidopsis thaliana [Lesniewicz 2013]
- flower (expression of ENDO1 is associated with flower development, expression in stamen, sepal and petal); Arabidopsis thaliana [Lesniewicz 2013]
- fruit body; Lentinula edodes [Kobayashi 1995]
- leaf; Serratia marcescens [Varlamov 1986]
- microspore (at the mid-to-late uninucleate stage); Hordeum vulgare [Marchetti 2001]
- petal; Arabidopsis thaliana [Lesniewicz 2013]
- root; Zea mays [Sawicka 1987]
- seed; Hordeum vulgare, Arabidopsis thaliana [Brown 1987, Pietrzak 1980, Lesniewicz 2013]
- seed (high level of ENDO2 transcription is maintained specifically in chalazal endosperm from the preglobular to the linear cotyledon stage and rapidly decreases at later stages of seed development); Arabidopsis thaliana [Lesniewicz 2013]
- seed (mung bean); Vigna radiata [Pires de Castro 2004]
- seedling; Thinopyrum elongatum, Arabidopsis thaliana [Yupsanis 2004, Lesniewicz 2013]
- seedling (malt); Hordeum vulgare [Sasakuma 1979]
- sepal; Arabidopsis thaliana [Lesniewicz 2013]
- stamen; Arabidopsis thaliana [Lesniewicz 2013]

Post-translational modification:
- glycoprotein (about 8% carbohydrate, asparagin-linked high-mannose oligosaccharide); Hordeum vulgare [Brown 1987]

Variants:
- G133V (yield after proteinase K treatment 0%); Paralithodes camtschaticus [Anisimova 2008]
- G139V (yield after proteinase K treatment 0%); Paralithodes camtschaticus [Anisimova 2008]
- H168A (yield after proteinase K treatment 0%); Paralithodes camtschaticus [Anisimova 2008]
- H171A (yield after proteinase K treatment 0%); Paralithodes camtschaticus [Anisimova 2008]
- H237A (yield after proteinase K treatment 20%); Paralithodes camtschaticus [Anisimova 2008]
- H89G (hydroxylamine reduces the growth of the recombinant strain Escherichia coli TGE900 pHisNucSma (H89G) compared to the control without hydroxylamine. Such a decrease in growth may be due to the restoration of the activity of the mutant enzyme, leading to the cleavage of nucleic acids in the cell); Serratia marcescens [Khamidullina 2018]
- K235A (yield after proteinase K treatment 19%); Paralithodes camtschaticus [Anisimova 2008]
- K235R (yield after proteinase K treatment 21%); Paralithodes camtschaticus [Anisimova 2008]
- R121/122A (yield after proteinase K treatment 4%); Paralithodes camtschaticus [Anisimova 2008]
- R121A (for specific activity measurement); Paralithodes camtschaticus [Anisimova 2008]
- R121K (yield after proteinase K treatment 19%); Paralithodes camtschaticus [Anisimova 2008]
- R122A (for specific activity measurement); Paralithodes camtschaticus [Anisimova 2008]
- R122K (yield after proteinase K treatment 20%); Paralithodes camtschaticus [Anisimova 2008]
- R184A (yield after proteinase K treatment 22%); Paralithodes camtschaticus [Anisimova 2008]
- R184K (yield after proteinase K treatment 18%); Paralithodes camtschaticus [Anisimova 2008]

Subunits:
- the subunits of the dimer function independently as monomers, molecular dynamic simulations, modelling of complex building with DNA, hydration sites of the enzyme depending on solvent density, overview; Serratia marcescens [Chen 2006]
- x * 43000, SDS-PAGE; Mycolicibacterium smegmatis [Mandal 2006]
- dimer (homodimer, crystal structure analysis); Homo sapiens [Hanus 2008]
- dimer (monomer and dimer of the enzyme are catalytically active); Serratia marcescens [Chen 2006]
- homodimer (each monomer consists of 245 amino acids, they function independently of each other, monomer and dimer can function with same specific activity. Dimer form has an electrostatic advantage over the monomer to associate with DNA, inner-sphere binding in the monomer, outer-sphere in the dimer, interface of the protein and DNA is full of charged side chains, such as Arg57, Arg87, Arg125, Arg196, and Mg2+. Interfacial region is highly hydrated with an average of 27 hydration sites in the monomer (water acts more to screen the electrostatic region between the monomer and DNA) and 31 sites in the dimer (water acts more as a glue to provide structural adaptability with the protein and DNA). Dynamics of H-bonds of water in this active centre only little difference is found (water in the working region in the dimer complex has larger fluctuations than in monomer). Dimerization leads to different contacts between DNA and protein residues, especially to Mg2+); Serratia marcescens [Chen 2009]
- monomer (1 * 33000, decarboxylated, SDS-PAGE); Hordeum vulgare [Brown 1987]
- monomer (1 * 34000, SDS-PAGE); Thinopyrum elongatum [Yupsanis 2004]
- monomer (1 * 49000, SDS-PAGE, native mass by gel filtration); Podospora anserina [Laquel-Robert 2007]
- monomer (monomer and dimer of the enzyme are catalytically active); Serratia marcescens [Chen 2006]

Molecular weight:
- 26380 Da (Sm1, electrospray mass spectrometry); Serratia marcescens [Pedersen 1993]
- 26590 Da (Sm3, electrospray mass spectrometry); Serratia marcescens [Pedersen 1993]
- 26710 Da (Sm2, electrospray mass spectrometry); Serratia marcescens [Pedersen 1993]
- 31000 Da (gel filtration); Lentinula edodes [Kobayashi 1995]
- 33000 Da (1 * 33000, decarboxylated, SDS-PAGE); Hordeum vulgare [Brown 1987]
- 33000 Da (form B, gel filtration); Camellia sinensis [Imagawa 1982]
- 34000 Da (1 * 34000, SDS-PAGE); Thinopyrum elongatum [Yupsanis 2004]
- 35000 Da (form A, gel filtration); Camellia sinensis [Imagawa 1982]
- 35000 Da (gel filtration); Nicotiana tabacum [Oleson 1974]
- 35000 Da (immunoprecipitation); Hordeum vulgare [Brown 1987]
- 36000 Da (gel filtration); Thinopyrum elongatum [Yupsanis 2004]
- 37000 Da (gel filtration); Hordeum vulgare [Pietrzak 1980, Sasakuma 1979]
- 43000 Da (x * 43000, SDS-PAGE); Mycolicibacterium smegmatis [Mandal 2006]
- 49000 Da (gel filtration, SDS-PAGE); Podospora anserina [Laquel-Robert 2007]

pH optimum:
- isozyme ENDO5 is active in the neutral buffer and less efficiently in the acidic buffer; Arabidopsis thaliana [Lesniewicz 2013]
- optimal activity at acidic pH; Arabidopsis thaliana [Lesniewicz 2013]
- optimal activity at neutral pH; Arabidopsis thaliana [Lesniewicz 2013]
- 5 (single-stranded DNA); Hordeum vulgare [Pietrzak 1980]
- 5.2 (native DNA); Nicotiana tabacum [Oleson 1974]
- 5.5; Lentinula edodes, Thinopyrum elongatum [Kobayashi 1995, Yupsanis 2004]
- 5.5 (native DNA); Camellia sinensis [Imagawa 1982]
- 5.6; Hordeum vulgare [Marchetti 2001]
- 5.7 (denatured DNA); Nicotiana tabacum [Oleson 1974]
- 5.8 (RNA); Hordeum vulgare [Pietrzak 1980]
- 6 (RNA); Nicotiana tabacum [Oleson 1974]
- 6 (RNA, denatured DNA); Camellia sinensis [Imagawa 1982]
- 6.2 (RNA, denatured DNA); Zea mays [Sawicka 1987]
- 6.8; Hordeum vulgare [Pietrzak 1980]
- 7.2; Mycolicibacterium smegmatis [Mandal 2006]
- 7.7; Azotobacter agilis [Stevens 1960a]
- 7.8 (3'-AMP); Hordeum vulgare [Pietrzak 1980]
- 8 (assay at); Serratia marcescens [Filimonova 2014]
- 8.5 (assay at); Serratia marcescens [Romanova 2012]

pH range:
- 4-8 (substantially reduced activity above and below); Hordeum vulgare [Marchetti 2001]
- 4.2-9 (adenosine 3'-monophosphate, less than 20% of maximal activity above and below); Nicotiana tabacum [Oleson 1974]
- 4.5-5.7 (native DNA, less than 25% of maximal activity above and below); Nicotiana tabacum [Oleson 1974]
- 5-7 (RNA less than 10% of maximal activity above and below); Nicotiana tabacum [Oleson 1974]
- 5.2-7.2 (pH 5.2: about 15% of activity maximum, pH 7.2: about 70% of activity maximum); Hordeum vulgare [Pietrzak 1980]
- 6-8; Lentinula edodes [Kobayashi 1995]
- 7.7-8.5 (sharp decrease in activity below and above); Azotobacter agilis [Stevens 1960a]

Temperature optimum:
- 30 °C (assay at); Serratia marcescens [Filimonova 2014]
- 32 °C; Mycolicibacterium smegmatis [Mandal 2006]
- 37 °C (Par_DSN-t4); Paralithodes camtschaticus [Anisimova 2008]
- 37 °C (assay at); Thinopyrum elongatum, Serratia marcescens [Yupsanis 2004, Romanova 2012]
- 60 °C (Par_DSN); Paralithodes camtschaticus [Anisimova 2008]
- 60-70 °C (nuclease B: RNA, denatured DNA, 3'-AMP); Camellia sinensis [Imagawa 1982]
- 70 °C; Hordeum vulgare [Marchetti 2001]
- 70 °C (nuclease A, RNA, denatured DNA, 3'-AMP); Camellia sinensis [Imagawa 1982]

Temperature range:
- 30-70 °C (activity increases exponentially); Hordeum vulgare [Marchetti 2001]
- 50-80 °C (50°C: 50% nuclease B, 10% nuclease A of activity maximum, 80°C: 30% nuclease B, 60% nuclease A of activity maximum); Camellia sinensis [Imagawa 1982]

pI:
- 4.7 (isoelectric focusing); Thinopyrum elongatum [Yupsanis 2004]

pH stability:
- basic pH favors enzymatic stability; Hordeum vulgare [Marchetti 2001]
- 6-8 (4°C); Camellia sinensis [Imagawa 1982]
- 8 (above, residual activity greater than 50%); Hordeum vulgare [Marchetti 2001]

Thermal stability:
- 60 °C (10 min, loss of 30% of activity); Thinopyrum elongatum [Yupsanis 2004]
- 60 °C (below); Camellia sinensis [Imagawa 1982]
- 60 °C (pre-incubation of the enzyme for 30 min, stable); Hordeum vulgare [Marchetti 2001]
- 65 °C (pre-incubation of the enzyme for 30 min, 60% of the activity); Hordeum vulgare [Marchetti 2001]
- 70 °C (10 min, loss of 90% of activity); Thinopyrum elongatum [Yupsanis 2004]
- 70 °C (activity of Par_DSN-t4 completely disappears after incubation for 20 min, full-length Par_DSN retains 25% activity); Paralithodes camtschaticus [Anisimova 2008]
- 80 °C (15 min, 80% loss of activity); Camellia sinensis [Imagawa 1982]
- 80 °C (above, substantial inactivation); Hordeum vulgare [Marchetti 2001]

Stability:
- addition of 10 mM EDTA essential for storage stability; Mycolicibacterium smegmatis [Mandal 2006]

Storage:
- 0°C, Tris-HCl buffer, pH 7.4, 10 mM EDTA, 10% glycerol, 15 days storage on ice, fully stable for at least 15 days; Mycolicibacterium smegmatis [Mandal 2006]
- 4°C, pH 5.5, 0.04 M sodium acetate buffer, 4 months; Camellia sinensis [Imagawa 1982]

Crystal structure:
- Sm1; Serratia marcescens [Lunin 1999]

Cloning:
- construct containing the NucA gene driven by the beta-actin promoter coupled with enhancer elements from the cytomegalovirus promoter and rabbit beta-globin gene and the blasticidin resistance gene driven by the phosphoglycerate kinase promoter are generated and electroporated into porcine fetal fibroblasts; Serratia marcescens [Caballero 2009]
- expression of nucA in Escherichia coli; Serratia marcescens [Berkmen 2002]
- gene ENDO1, DNA and amino acid sequence determination and analysis, recombinant transient overexpression in Arabidosis thaliana leaf protoplasts; Arabidopsis thaliana [Lesniewicz 2013]
- gene ENDO2, DNA and amino acid sequence determination and analysis, recombinant transient overexpression in Arabidosis thaliana leaf protoplasts; Arabidopsis thaliana [Lesniewicz 2013]
- gene ENDO4, DNA and amino acid sequence determination and analysis, recombinant transient overexpression in Arabidosis thaliana leaf protoplasts; Arabidopsis thaliana [Lesniewicz 2013]
- gene ENDO5, DNA and amino acid sequence determination and analysis, recombinant transient overexpression in Arabidosis thaliana leaf protoplasts; Arabidopsis thaliana [Lesniewicz 2013]
- generation of plasmids pSS and pDS (for induction of suicide mechanism) consisting of kanamycin resistance, T7-promotor, Serratia marcescens nuclease (1 copy in pSS, 2 copies in pDS) minus its lead-peptide-coding nucleotide sequence. cotransformation with plasmid pL-EGFP-OPH (containing organophosphorus hydrolase and enhanced green fluorescent protein for degradation of organophosphates) of Escherichia coli strain BL21-AI(TM) to generate BL21AI-GOS (pDS); Serratia marcescens [Li 2009]
- His-tag fusion protein expressed in Escherichia coli; Homo sapiens, Podospora anserina [Hanus 2008, Laquel-Robert 2007]
- molecular dynamics simulations of model-built monomer-DNA complexes and dimer-DNA complexes; Serratia marcescens [Chen 2009]
- overexpression in Escherichia coli; Serratia marcescens [Friedhoff 1994, Pedersen 1993]
- Par_DSN-t1: residues 192-379 of Par_DSN precursor (GenBank ID AAN86143) linked with a bacterial signal peptide and 6×His tag (sequence corresponds to the NUC domain). Par_DSN-t2: residues 149-406, corresponds to the NUC domain identified by multiple sequence alignment, is sensitive to proteinase K and is completely cleaved by this protease. Par_DSN-t3: residues 162-406, additionaly all unpaired Cys residues are deleted, Par_DSN-t3 is soluble, sensitive to proteinase K. Par_DSN-t4: residues 114-406, Par_DSN-t4 is degraded by proteinase K; Paralithodes camtschaticus [Anisimova 2008]
- production of catalytically active monomeric variants; Serratia marcescens [Franke 1998]

Purification:
- 2 forms: A, B; Camellia sinensis [Imagawa 1982]
- 2 isoforms; Serratia marcescens [Varlamov 1986, Bannikova 1991, Filimonova 1994]
- affinity chromatography, 63fold purification; Hordeum vulgare [Marchetti 2001]
- ion exchange chromatography on DEAE-cellulose DE-32 and DEAE-cellulose DE-52; Serratia marcescens [Filimonova 2003]
- native enzyme 265fold to homogeneity from seedlings by ammonium sulfate fractionation, anion exchange chromatography and heparin affinity chromatography; Thinopyrum elongatum [Yupsanis 2004]
- nuclease Le3; Lentinula edodes [Kobayashi 1995]
- one-step protocol for chromatographic purification. The purification procedure provides substantial yields of homogenously pure and highly active enzyme; Serratia marcescens [Vafina 2016]
- Par_DSN-t1 is insoluble and inactive after puriciation and renaturation; Paralithodes camtschaticus [Anisimova 2008]
- partial; Hordeum vulgare [Sasakuma 1979]
- purified to near homogeneity; Mycolicibacterium smegmatis [Mandal 2006]
- recombinant protein using His-tag; Homo sapiens, Podospora anserina [Hanus 2008, Laquel-Robert 2007]
- similar enzyme; Azotobacter agilis [Stevens 1960a]
- Sm1 and Sm2; Serratia marcescens [Filimonova 1994]

Renaturation:
- Par_DSN-t1 is insoluble and inactive after purification and renaturation. Par_DSN-t2, Par_DSN-t3, Par_DSN-t4 could be renaturated.; Paralithodes camtschaticus [Anisimova 2008]
- refolding after treatment with urea; Serratia marcescens [Friedhoff 1994]

Application:
- molecular biology (the enzyme is useful in DNA enrichment by PCR based applications for which removal of template DNA is beneficial before end repair, method overview. Mung bean nuclease treatment abolished the high molecular DNA smear in microdroplet-PCR captured DNA after end repair); Vigna radiata [Yu 2014]

Names used:
- mung bean nuclease has specificity for single-stranded substrates, see E.C. 3.1.30.1; Azotobacter agilis [Stevens 1960a]
- similar enzymes: silkworm nuclease, potato nuclease, Azotobacter nuclease; Azotobacter agilis [Stevens 1960a]
- barley nuclease; Hordeum vulgare [Brown 1987, Sasakuma 1979]
- BFN1; Arabidopsis thaliana [Lesniewicz 2013]
- BMN (barley microspore nuclease); Hordeum vulgare [Marchetti 2001]
- CAD; Homo sapiens [Hanus 2008]
- caspase-activated DNase; Homo sapiens [Hanus 2008]
- DFF; Homo sapiens [Hanus 2008]
- DFF40/CAD endonuclease; Homo sapiens [Hanus 2008]
- DNA fragmentation factor; Homo sapiens [Hanus 2008]
- ENDO1; Arabidopsis thaliana [Lesniewicz 2013]
- ENDO2; Arabidopsis thaliana [Lesniewicz 2013]
- ENDO4; Arabidopsis thaliana [Lesniewicz 2013]
- ENDO5; Arabidopsis thaliana [Lesniewicz 2013]
- endonuclease; Thinopyrum elongatum [Yupsanis 2004]
- endonuclease 1; Arabidopsis thaliana [Lesniewicz 2013]
- endonuclease 2; Arabidopsis thaliana [Lesniewicz 2013]
- endonuclease 4; Arabidopsis thaliana [Lesniewicz 2013]
- endonuclease 5; Arabidopsis thaliana [Lesniewicz 2013]
- Kamchatka crab duplex-specific nuclease; Paralithodes camtschaticus [Anisimova 2008]
- More mung bean nuclease has specificity for single-stranded substrates, see E.C. 3.1.30.1; Azotobacter agilis [Stevens 1960b]
- More similar enzymes: silkworm nuclease, potato nuclease, Azotobacter nuclease; Azotobacter agilis [Stevens 1960b]
- mung bean nuclease; Vigna radiata [Pires de Castro 2004, Yu 2014]
- NUC49; Podospora anserina [Laquel-Robert 2007]
- nucA; Serratia marcescens [Berkmen 2002, Caballero 2009]
- NucANLS; Serratia marcescens [Caballero 2009]
- NucANLS (gene with a nuclear localization signal); Serratia marcescens [Caballero 2009]
- nuclease A; Thinopyrum elongatum [Yupsanis 2004]
- nuclease I; Arabidopsis thaliana [Lesniewicz 2013]
- Par_DSN (novel subfamily of bba-Me-finger); Paralithodes camtschaticus [Anisimova 2008]
- plant S1-like nuclease; Arabidopsis thaliana [Lesniewicz 2013]
- plant type I nuclease; Thinopyrum elongatum [Yupsanis 2004]
- rNUC49 (recombinant NUC49 from Escherichia coli); Podospora anserina [Laquel-Robert 2007]
- S1-like nuclease; Arabidopsis thaliana [Lesniewicz 2013]
- Serratia marcescens endonuclease; Serratia marcescens [Chen 2006]
- Serratia marcescens endonuclease (SMnase); Serratia marcescens [Chen 2009]
- Serratia marcescens nuclease; Serratia marcescens [Li 2009, Caballero 2009, Filimonova 2014]
- Sm2 (isoform, mature Sma nuc); Serratia marcescens [Filimonova 2003]
- Sma; Serratia marcescens [Shlyapnikov 2002]
- Sma nuc; Serratia marcescens [Filimonova 2003, Filimonova 2014]
- Sma nuc endonuclease; Serratia marcescens [Romanova 2012]
- SMnase; Serratia marcescens [Chen 2006]

References:
[Brown 1987] Brown, P.H.; Ho, T.D. Biochemical properties and hormonal regulation of barley nuclease (1987), Eur. J. Biochem., 168, 357-364.
[Imagawa 1982] Imagawa, H.; Toryu, H.; Ozawa, T.; Takino, Y. Purification and characterization of nucleases from tea leaves (1982), Agric. Biol. Chem., 46, 1261-1269.
[Pietrzak 1980] Pietrzak, M.; Cudny, H.; Maluszynski, M. Purification and properties of two ribonucleases and a nuclease from barley seeds (1980), Biochim. Biophys. Acta, 614, 102-112.
[Stevens 1960a] Stevens, A.; Hilmoe, R.J. Studies on a nuclease from Azotobacter agilis. I. Isolation and mode of action (1960), J. Biol. Chem., 235, 3016-3022.
[Stevens 1960b] Stevens, A.; Hilmoe, R.J. Studies on a nuclease from Azotobacter agilis. II. Hydrolysis of ribonucleic and deoxyribonucleic acids (1960), J. Biol. Chem., 235, 3023-3027.
[Sasakuma 1979] Sasakuma, M.; Oleson, A. Partial purification and properties of nuclease I from barley malt (1979), Phytochemistry, 18, 1873-1874.
[Sawicka 1987] Sawicka, T. Membrane-bound nucleolytic activity of corn root cells (1987), Phytochemistry, 26, 59-63.
[Oleson 1974] Oleson, A.E.; Janski, A.M.; Clark, E.T. An extracellular nuclease from suspension cultures of tobacco (1974), Biochim. Biophys. Acta, 366, 89-100.
[Varlamov 1986] Varlamov, V.P.; Lopatin, S.A.; Bannikova, G.E.; Andrushina, I.A.; Rogozhin, S.V. Ligand-exchange chromatography of nucleases (1986), J. Chromatogr., 364, 215-223.
[Grafi 1991] Grafi, G.; Meller, E.; Sher, N.; Sela, I. Characterization of S1/mung-bean-type nuclease activity in plant cell suspensions (1991), Plant Sci., 74, 107-114.
[Franke 1998] Franke, I.; Meiss, G.; Blecher, D.; Gimadutdinow, O.; Urbanke, C.; Pingoud, A. Genetic engineering, production and characterization of monomeric variants of the dimeric Serratia marcescens endonuclease (1998), FEBS Lett., 425, 517-522.
[Friedhoff 1994] Friedhoff, P.; Gimadutdinow, O.; Rueter, T.; Wende, W.; Urbanke, C.; Thole, H.; Pingoud, A. A procedure for renaturation and purification of the extracellular Serratia marcescens nuclease from genetically engineered Escherichia coli (1994), Protein Expr. Purif., 5, 37-43.
[Kobayashi 1995] Kobayashi, H.; Inokuchi, N.; Koyama, T.; Tomita, M.; Irie, M. Purification and characterization of the 2nd 5'-nucleotide-forming nuclease from Lentinus edodes (1995), Biosci. Biotechnol. Biochem., 59, 1169-1171.
[Bannikova 1991] Bannikova, G.E.; Blagova, E.V.; Dementiev, A.A.; Morgunova, E.Y.; Mikchailov, A.M.; Shlyapnikov, S.V.; Verlamov, V.P.; Vainstein, B.K. Two isoforms of Serratia marcescens nuclease. Crystallization and preliminary X-ray investigation of the enzyme (1991), Biochem. Int., 24, 813-822.
[Filimonova 1994] Filimonova, M.N.; Krause, K.L.; Benedik, M.J. Kinetic studies of the Serratia marcescens extracellular nuclease isoforms (1994), Biochem. Mol. Biol. Int., 33, 1229-1236.
[Pedersen 1993] Pedersen, J.; Filimonova, M.; Roepstorff, P.; Biedermann, K. Characterization of Serratia marcescens nuclease isoforms by plasma desorption mass spectrometry (1993), Biochim. Biophys. Acta, 1202, 13-21.
[Lunin 1999] Lunin, V.Y.; Blagova, E.V.; Levdikov, V.M.; Lunin, V.V.; Shlypnikov, S.V.; Perbandt, M.; Raishankar, K.S.; Betzel, H.; Mikhailov, A.M. Extracellular endonuclease of Serratia marcescens. 1. Three-dimensional structure of crystalline protein at 1.7 A resolution (1999), Mol. Biol., 33, 180-187.
[Filimonova 2003] Filimonova, M.; Gubskaya, V.; Nuretdinov, I.; Leshchinskaya, I. Action of hexaamminecobalt on the activity of Serratia marcescens nuclease (2003), BioMetals, 16, 447-453.
[Berkmen 2002] Berkmen, M.; Benedik, M.J. Multi-copy repression of Serratia marcescens nuclease expression by dinI (2002), Curr. Microbiol., 44, 44-48.
[Marchetti 2001] Marchetti, S.; Zaina, G.; Chiaba, C.; Pappalardo, C.; Pitotti, A. Isolation and characterization of an endonuclease synthesized by barley (Hordeum vulgare L.) uninucleate microspores (2001), Planta, 213, 199-206.
[Shlyapnikov 2002] Shlyapnikov, S.V.; Lunin, V.V.; Blagova, E.V.; Abaturov, L.V.; Perbandt, M.; Betzel, C.; Mikhailov, A.M. A comparative structure-function analysis and molecular mechanism of action of endonucleases from Serratia marcescens and Physarum polycephalum (2002), Russ. J. Bioorg. Chem., 28, 20-27.
[Pires de Castro 2004] Pires de Castro, C.S.; Rodrigues SouzaDe, J.; Bloch, C. Mechanism of DNA cleavage catalyzed by mung bean nuclease (2004), Inorg. Chim. Acta, 357, 2579-2592.
[Yupsanis 2004] Yupsanis, T.; Symeonidis, L.; Kalemi, T.; Moustaka, H.; Yupsani, A. Purification, properties and specificity of an endonuclease from Agropyron elongatum seedlings (2004), Plant Physiol. Biochem., 42, 795-802.
[Chen 2006] Chen, C.; Beck, B.W.; Krause, K.; Pettitt, B.M. Solvent participation in Serratia marcescens endonuclease complexes (2006), Proteins, 62, 982-995.
[Hanus 2008] Hanus, J.; Kalinowska-Herok, M.; Widlak, P. The major apoptotic endonuclease DFF40/CAD is a deoxyribose-specific and double-strand-specific enzyme (2008), Apoptosis, 13, 377-382.
[Laquel-Robert 2007] Laquel-Robert, P.; Sellem, C.H.; Sainsard-Chanet, A.; Castroviejo, M. Identification and biochemical analysis of a mitochondrial endonuclease of Podospora anserina related to curved-DNA binding proteins (2007), Biochim. Biophys. Acta, 1770, 527-542.
[Mandal 2006] Mandal, P.; Chakraborty, P.; Sau, S.; Mandal, N.C. Purification and characterization of a deoxyriboendonuclease from Mycobacterium smegmatis (2006), J. Biochem. Mol. Biol., 39, 140-144.
[Li 2009] Li, Q.; Wu, Y.J. A fluorescent, genetically engineered microorganism that degrades organophosphates and commits suicide when required (2009), Appl. Microbiol. Biotechnol., 82, 749-756.
[Anisimova 2008] Anisimova, V.E.; Shcheglov, A.S.; Bogdanova, E.A.; Rebrikov, D.V.; Nekrasov, A.N.; Barsova, E.V.; Shagin, D.A.; Lukyanov, S.A. Is crab duplex-specific nuclease a member of the Serratia family of non-specific nucleases? (2008), Gene, 418, 41-48.
[Chen 2009] Chen, C.; Krause, K.; Pettitt, B.M. Advantage of being a dimer for Serratia marcescens endonuclease (2009), J. Phys. Chem. B, 113, 511-521.
[Caballero 2009] Caballero, I.; Piedrahita, J.A. Evaluation of the Serratia marcescens nuclease (NucA) as a transgenic cell ablation system in porcine (2009), Anim. Biotechnol., 20, 177-185.
[Filimonova 2014] Filimonova, M.; Gubskaya, V.; Nuretdinov, I. Some features of hydrolysis of the hybrid B-Z-form dna by Serratia marcescens nuclease (2014), OnLine J. Biol. Sci., 14, 179-185.
[Lesniewicz 2013] Lesniewicz, K.; Karlowski, W.M.; Pienkowska, J.R.; Krzywkowski, P.; Poreba, E. The plant S1-like nuclease family has evolved a highly diverse range of catalytic capabilities (2013), Plant Cell Physiol., 54, 1064-1078.
[Yu 2014] Yu, Z.; Cao, K.; Tischler, T.; Stolle, C.A.; Santani, A.B. Mung bean nuclease treatment increases capture specificity of microdroplet-PCR based targeted DNA enrichment (2014), PLoS ONE, 9, e103491.
[Romanova 2012] Romanova, J.; Filimonova, M. The effects of addition of mononucleotides on Sma nuc endonuclease activity (2012), ScientificWorldJournal, 2012, 454176.
[Vafina 2016] Vafina, G.; Bulatov, E.; Zaynutdinova, E.; Filimonova, M. A one-step protocol for chromatographic purification of non-recombinant exogenous bacterial enzyme nuclease of Serratia marcescens (2016), BioNanoSci., 6, 335-337 .
[Romanova 2017] Romanova, J.; Gubskaya, V.; Nuretdinov, I.; Zainutdinova, E.; Filimonova, M. Analysis of the mechanism of Mg2+ action on the RNase activity of Serratia marcescens endonuclease (2017), BioNanoSci., 7, 276-283 .
[Khamidullina 2018] Khamidullina, R.; Fazleeva, I.; Trushin, M.; Gimadutdinov, O. Reactivation of Serratia marcescens mutant endonuclease by hydroxilamine (2018), J. Pharm. Sci. Res., 10, 2341-2345 .